T-box(Lys) regulon
Bacillus pumilus SAFR-032, RegPrecise 3

Biological process: Amino acid metabolism
Effector: Lys-tRNA
Regulator family: RF00230
Regulog: T-box(Lys) - Bacillales
Regulator type: RNA regulatory element
Size: 1 genes in 1 operons
Method: comparative genomics reconstruction; positions are relative to the first gene's start codon

Regulated operons:
- lysX. Element: AGACATAGCGCTAAT... at -295 (score 72.8). Genes: lysX (BPUM_2348): Lysine permease, MFS family.
